alpha-pinene (part 9 of 25)
Homo sapiens, Comparative Toxicogenomics Database, MeSH C005451

- [Air Pollutants results in increased abundance of [Acrolein co-treated with methacrylaldehyde co-treated with alpha-pinene co-treated with Ozone]] which results in increased oxidation of GFUS mRNA (PMID 32699268)
- [Acrolein co-treated with methacrylaldehyde co-treated with alpha-pinene co-treated with Ozone] results in increased expression of GGA3 mRNA (PMID 32699268)
- [Air Pollutants results in increased abundance of [Acrolein co-treated with methacrylaldehyde co-treated with alpha-pinene co-treated with Ozone]] which results in increased expression of GGA3 mRNA (PMID 32699268)
- [Acrolein co-treated with methacrylaldehyde co-treated with alpha-pinene co-treated with Ozone] results in increased expression of GGT5 mRNA (PMID 32699268)
- [Air Pollutants results in increased abundance of [Acrolein co-treated with methacrylaldehyde co-treated with alpha-pinene co-treated with Ozone]] which results in increased expression of GGT5 mRNA (PMID 32699268)
- [Acrolein co-treated with methacrylaldehyde co-treated with alpha-pinene co-treated with Ozone] results in decreased expression of and results in increased oxidation of GIGYF2 mRNA (PMID 32699268)
- [Air Pollutants results in increased abundance of [Acrolein co-treated with methacrylaldehyde co-treated with alpha-pinene co-treated with Ozone]] which results in decreased expression of and results in increased oxidation of GIGYF2 mRNA (PMID 32699268)
- [Acrolein co-treated with methacrylaldehyde co-treated with alpha-pinene co-treated with Ozone] results in increased oxidation of GLDC mRNA (PMID 32699268)
- [Air Pollutants results in increased abundance of [Acrolein co-treated with methacrylaldehyde co-treated with alpha-pinene co-treated with Ozone]] which results in increased oxidation of GLDC mRNA (PMID 32699268)
- [Acrolein co-treated with methacrylaldehyde co-treated with alpha-pinene co-treated with Ozone] results in increased oxidation of GLE1 mRNA (PMID 32699268)
- [Air Pollutants results in increased abundance of [Acrolein co-treated with methacrylaldehyde co-treated with alpha-pinene co-treated with Ozone]] which results in increased oxidation of GLE1 mRNA (PMID 32699268)
- [Acrolein co-treated with methacrylaldehyde co-treated with alpha-pinene co-treated with Ozone] results in decreased expression of GLG1 mRNA (PMID 32699268)
- [Air Pollutants results in increased abundance of [Acrolein co-treated with methacrylaldehyde co-treated with alpha-pinene co-treated with Ozone]] which results in decreased expression of GLG1 mRNA (PMID 32699268)
- [Acrolein co-treated with methacrylaldehyde co-treated with alpha-pinene co-treated with Ozone] results in increased oxidation of GLS mRNA (PMID 32699268)
- [Air Pollutants results in increased abundance of [Acrolein co-treated with methacrylaldehyde co-treated with alpha-pinene co-treated with Ozone]] which results in increased oxidation of GLS mRNA (PMID 32699268)
- [Acrolein co-treated with methacrylaldehyde co-treated with alpha-pinene co-treated with Ozone] results in increased oxidation of GLUL mRNA (PMID 32699268)
- [Air Pollutants results in increased abundance of [Acrolein co-treated with methacrylaldehyde co-treated with alpha-pinene co-treated with Ozone]] which results in increased oxidation of GLUL mRNA (PMID 32699268)
- [Acrolein co-treated with methacrylaldehyde co-treated with alpha-pinene co-treated with Ozone] results in increased oxidation of GMPR2 mRNA (PMID 32699268)
- [Air Pollutants results in increased abundance of [Acrolein co-treated with methacrylaldehyde co-treated with alpha-pinene co-treated with Ozone]] which results in increased oxidation of GMPR2 mRNA (PMID 32699268)
- [Acrolein co-treated with methacrylaldehyde co-treated with alpha-pinene co-treated with Ozone] results in increased oxidation of GNA12 mRNA (PMID 32699268)
- [Air Pollutants results in increased abundance of [Acrolein co-treated with methacrylaldehyde co-treated with alpha-pinene co-treated with Ozone]] which results in increased oxidation of GNA12 mRNA (PMID 32699268)
- [Acrolein co-treated with methacrylaldehyde co-treated with alpha-pinene co-treated with Ozone] results in decreased expression of GNAS mRNA (PMID 32699268)
- [Air Pollutants results in increased abundance of [Acrolein co-treated with methacrylaldehyde co-treated with alpha-pinene co-treated with Ozone]] which results in decreased expression of GNAS mRNA (PMID 32699268)
- [Acrolein co-treated with methacrylaldehyde co-treated with alpha-pinene co-treated with Ozone] results in increased oxidation of GNB1 mRNA (PMID 32699268)
- [Air Pollutants results in increased abundance of [Acrolein co-treated with methacrylaldehyde co-treated with alpha-pinene co-treated with Ozone]] which results in increased oxidation of GNB1 mRNA (PMID 32699268)
- [Acrolein co-treated with methacrylaldehyde co-treated with alpha-pinene co-treated with Ozone] results in increased oxidation of GNB2 mRNA (PMID 32699268)
- [Air Pollutants results in increased abundance of [Acrolein co-treated with methacrylaldehyde co-treated with alpha-pinene co-treated with Ozone]] which results in increased oxidation of GNB2 mRNA (PMID 32699268)
- [Acrolein co-treated with methacrylaldehyde co-treated with alpha-pinene co-treated with Ozone] results in decreased expression of GNL2 mRNA (PMID 32699268)
- [Air Pollutants results in increased abundance of [Acrolein co-treated with methacrylaldehyde co-treated with alpha-pinene co-treated with Ozone]] which results in decreased expression of GNL2 mRNA (PMID 32699268)
- [Acrolein co-treated with methacrylaldehyde co-treated with alpha-pinene co-treated with Ozone] results in increased expression of GNL3 mRNA (PMID 32699268)
- [Air Pollutants results in increased abundance of [Acrolein co-treated with methacrylaldehyde co-treated with alpha-pinene co-treated with Ozone]] which results in increased expression of GNL3 mRNA (PMID 32699268)
- [Acrolein co-treated with methacrylaldehyde co-treated with alpha-pinene co-treated with Ozone] results in increased oxidation of GNPAT mRNA (PMID 32699268)
- [Air Pollutants results in increased abundance of [Acrolein co-treated with methacrylaldehyde co-treated with alpha-pinene co-treated with Ozone]] which results in increased oxidation of GNPAT mRNA (PMID 32699268)
- [Acrolein co-treated with methacrylaldehyde co-treated with alpha-pinene co-treated with Ozone] results in increased oxidation of GOLGA4 mRNA (PMID 32699268)
- [Air Pollutants results in increased abundance of [Acrolein co-treated with methacrylaldehyde co-treated with alpha-pinene co-treated with Ozone]] which results in increased oxidation of GOLGA4 mRNA (PMID 32699268)
- [Acrolein co-treated with methacrylaldehyde co-treated with alpha-pinene co-treated with Ozone] results in increased oxidation of GOLGA8A mRNA (PMID 32699268)
- [Air Pollutants results in increased abundance of [Acrolein co-treated with methacrylaldehyde co-treated with alpha-pinene co-treated with Ozone]] which results in increased oxidation of GOLGA8A mRNA (PMID 32699268)
- [Acrolein co-treated with methacrylaldehyde co-treated with alpha-pinene co-treated with Ozone] results in increased expression of GOLGA8B mRNA (PMID 32699268)
- [Air Pollutants results in increased abundance of [Acrolein co-treated with methacrylaldehyde co-treated with alpha-pinene co-treated with Ozone]] which results in increased expression of GOLGA8B mRNA (PMID 32699268)
- [Acrolein co-treated with methacrylaldehyde co-treated with alpha-pinene co-treated with Ozone] results in increased oxidation of GOLPH3 mRNA (PMID 32699268)
- [Air Pollutants results in increased abundance of [Acrolein co-treated with methacrylaldehyde co-treated with alpha-pinene co-treated with Ozone]] which results in increased oxidation of GOLPH3 mRNA (PMID 32699268)
- [Acrolein co-treated with methacrylaldehyde co-treated with alpha-pinene co-treated with Ozone] results in increased oxidation of GOLT1B mRNA (PMID 32699268)
- [Air Pollutants results in increased abundance of [Acrolein co-treated with methacrylaldehyde co-treated with alpha-pinene co-treated with Ozone]] which results in increased oxidation of GOLT1B mRNA (PMID 32699268)
- [Acrolein co-treated with methacrylaldehyde co-treated with alpha-pinene co-treated with Ozone] results in increased oxidation of GON4L mRNA (PMID 32699268)
- [Air Pollutants results in increased abundance of [Acrolein co-treated with methacrylaldehyde co-treated with alpha-pinene co-treated with Ozone]] which results in increased oxidation of GON4L mRNA (PMID 32699268)
- [Acrolein co-treated with methacrylaldehyde co-treated with alpha-pinene co-treated with Ozone] results in decreased expression of GOPC mRNA (PMID 32699268)
- [Air Pollutants results in increased abundance of [Acrolein co-treated with methacrylaldehyde co-treated with alpha-pinene co-treated with Ozone]] which results in decreased expression of GOPC mRNA (PMID 32699268)
- [Acrolein co-treated with methacrylaldehyde co-treated with alpha-pinene co-treated with Ozone] results in decreased expression of and results in increased oxidation of GORASP2 mRNA (PMID 32699268)
- [Air Pollutants results in increased abundance of [Acrolein co-treated with methacrylaldehyde co-treated with alpha-pinene co-treated with Ozone]] which results in decreased expression of and results in increased oxidation of GORASP2 mRNA (PMID 32699268)
- [Acrolein co-treated with methacrylaldehyde co-treated with alpha-pinene co-treated with Ozone] results in increased expression of GOSR2 mRNA (PMID 32699268)
- [Air Pollutants results in increased abundance of [Acrolein co-treated with methacrylaldehyde co-treated with alpha-pinene co-treated with Ozone]] which results in increased expression of GOSR2 mRNA (PMID 32699268)
- [Acrolein co-treated with methacrylaldehyde co-treated with alpha-pinene co-treated with Ozone] results in increased oxidation of GOT2 mRNA (PMID 32699268)
- [Air Pollutants results in increased abundance of [Acrolein co-treated with methacrylaldehyde co-treated with alpha-pinene co-treated with Ozone]] which results in increased oxidation of GOT2 mRNA (PMID 32699268)
- [Acrolein co-treated with methacrylaldehyde co-treated with alpha-pinene co-treated with Ozone] results in increased expression of GPATCH2L mRNA (PMID 32699268)
- [Air Pollutants results in increased abundance of [Acrolein co-treated with methacrylaldehyde co-treated with alpha-pinene co-treated with Ozone]] which results in increased expression of GPATCH2L mRNA (PMID 32699268)
- [Acrolein co-treated with methacrylaldehyde co-treated with alpha-pinene co-treated with Ozone] results in decreased expression of and results in increased oxidation of GPBP1 mRNA (PMID 32699268)
- [Air Pollutants results in increased abundance of [Acrolein co-treated with methacrylaldehyde co-treated with alpha-pinene co-treated with Ozone]] which results in decreased expression of and results in increased oxidation of GPBP1 mRNA (PMID 32699268)
- [Acrolein co-treated with methacrylaldehyde co-treated with alpha-pinene co-treated with Ozone] results in increased oxidation of GPR108 mRNA (PMID 32699268)
- [Air Pollutants results in increased abundance of [Acrolein co-treated with methacrylaldehyde co-treated with alpha-pinene co-treated with Ozone]] which results in increased oxidation of GPR108 mRNA (PMID 32699268)
- [Acrolein co-treated with methacrylaldehyde co-treated with alpha-pinene co-treated with Ozone] results in decreased expression of GPR161 mRNA (PMID 32699268)
- [Air Pollutants results in increased abundance of [Acrolein co-treated with methacrylaldehyde co-treated with alpha-pinene co-treated with Ozone]] which results in decreased expression of GPR161 mRNA (PMID 32699268)
- [Acrolein co-treated with methacrylaldehyde co-treated with alpha-pinene co-treated with Ozone] results in increased oxidation of GPS1 mRNA (PMID 32699268)
- [Air Pollutants results in increased abundance of [Acrolein co-treated with methacrylaldehyde co-treated with alpha-pinene co-treated with Ozone]] which results in increased oxidation of GPS1 mRNA (PMID 32699268)
- [Acrolein co-treated with methacrylaldehyde co-treated with alpha-pinene co-treated with Ozone] results in decreased expression of GRAMD1B mRNA (PMID 32699268)
- [Air Pollutants results in increased abundance of [Acrolein co-treated with methacrylaldehyde co-treated with alpha-pinene co-treated with Ozone]] which results in decreased expression of GRAMD1B mRNA (PMID 32699268)
- [Acrolein co-treated with methacrylaldehyde co-treated with alpha-pinene co-treated with Ozone] results in increased oxidation of GRAMD2B mRNA (PMID 32699268)
- [Air Pollutants results in increased abundance of [Acrolein co-treated with methacrylaldehyde co-treated with alpha-pinene co-treated with Ozone]] which results in increased oxidation of GRAMD2B mRNA (PMID 32699268)
- [Acrolein co-treated with methacrylaldehyde co-treated with alpha-pinene co-treated with Ozone] results in decreased expression of GRB10 mRNA (PMID 32699268)
- [Air Pollutants results in increased abundance of [Acrolein co-treated with methacrylaldehyde co-treated with alpha-pinene co-treated with Ozone]] which results in decreased expression of GRB10 mRNA (PMID 32699268)
- [Acrolein co-treated with methacrylaldehyde co-treated with alpha-pinene co-treated with Ozone] results in increased expression of GRB7 mRNA (PMID 32699268)
- [Air Pollutants results in increased abundance of [Acrolein co-treated with methacrylaldehyde co-treated with alpha-pinene co-treated with Ozone]] which results in increased expression of GRB7 mRNA (PMID 32699268)
- [Acrolein co-treated with methacrylaldehyde co-treated with alpha-pinene co-treated with Ozone] results in increased oxidation of GRK6 mRNA (PMID 32699268)
- [Air Pollutants results in increased abundance of [Acrolein co-treated with methacrylaldehyde co-treated with alpha-pinene co-treated with Ozone]] which results in increased oxidation of GRK6 mRNA (PMID 32699268)
- [Acrolein co-treated with methacrylaldehyde co-treated with alpha-pinene co-treated with Ozone] results in increased oxidation of GRN mRNA (PMID 32699268)
- [Air Pollutants results in increased abundance of [Acrolein co-treated with methacrylaldehyde co-treated with alpha-pinene co-treated with Ozone]] which results in increased oxidation of GRN mRNA (PMID 32699268)
- [Acrolein co-treated with methacrylaldehyde co-treated with alpha-pinene co-treated with Ozone] results in increased expression of GSE1 mRNA (PMID 32699268)
- [Air Pollutants results in increased abundance of [Acrolein co-treated with methacrylaldehyde co-treated with alpha-pinene co-treated with Ozone]] which results in increased expression of GSE1 mRNA (PMID 32699268)
- [Acrolein co-treated with methacrylaldehyde co-treated with alpha-pinene co-treated with Ozone] results in increased oxidation of GTF2F1 mRNA (PMID 32699268)
- [Air Pollutants results in increased abundance of [Acrolein co-treated with methacrylaldehyde co-treated with alpha-pinene co-treated with Ozone]] which results in increased oxidation of GTF2F1 mRNA (PMID 32699268)
- [Acrolein co-treated with methacrylaldehyde co-treated with alpha-pinene co-treated with Ozone] results in decreased expression of GTF2H3 mRNA (PMID 32699268)
- [Air Pollutants results in increased abundance of [Acrolein co-treated with methacrylaldehyde co-treated with alpha-pinene co-treated with Ozone]] which results in decreased expression of GTF2H3 mRNA (PMID 32699268)
- [Acrolein co-treated with methacrylaldehyde co-treated with alpha-pinene co-treated with Ozone] results in decreased expression of GTF3C2 mRNA (PMID 32699268)
- [Air Pollutants results in increased abundance of [Acrolein co-treated with methacrylaldehyde co-treated with alpha-pinene co-treated with Ozone]] which results in decreased expression of GTF3C2 mRNA (PMID 32699268)
- [Acrolein co-treated with methacrylaldehyde co-treated with alpha-pinene co-treated with Ozone] results in increased oxidation of GTPBP10 mRNA (PMID 32699268)
- [Air Pollutants results in increased abundance of [Acrolein co-treated with methacrylaldehyde co-treated with alpha-pinene co-treated with Ozone]] which results in increased oxidation of GTPBP10 mRNA (PMID 32699268)
- [Acrolein co-treated with methacrylaldehyde co-treated with alpha-pinene co-treated with Ozone] results in increased expression of and results in increased oxidation of GTPBP2 mRNA (PMID 32699268)
- [Air Pollutants results in increased abundance of [Acrolein co-treated with methacrylaldehyde co-treated with alpha-pinene co-treated with Ozone]] which results in increased expression of and results in increased oxidation of GTPBP2 mRNA (PMID 32699268)
- [Acrolein co-treated with methacrylaldehyde co-treated with alpha-pinene co-treated with Ozone] results in increased expression of and results in increased oxidation of GUCD1 mRNA (PMID 32699268)
- [Air Pollutants results in increased abundance of [Acrolein co-treated with methacrylaldehyde co-treated with alpha-pinene co-treated with Ozone]] which results in increased expression of and results in increased oxidation of GUCD1 mRNA (PMID 32699268)
- [Acrolein co-treated with methacrylaldehyde co-treated with alpha-pinene co-treated with Ozone] results in decreased expression of GUF1 mRNA (PMID 32699268)
- [Air Pollutants results in increased abundance of [Acrolein co-treated with methacrylaldehyde co-treated with alpha-pinene co-treated with Ozone]] which results in decreased expression of GUF1 mRNA (PMID 32699268)
- [Acrolein co-treated with methacrylaldehyde co-treated with alpha-pinene co-treated with Ozone] results in increased oxidation of GUK1 mRNA (PMID 32699268)
- [Air Pollutants results in increased abundance of [Acrolein co-treated with methacrylaldehyde co-treated with alpha-pinene co-treated with Ozone]] which results in increased oxidation of GUK1 mRNA (PMID 32699268)
- [Acrolein co-treated with methacrylaldehyde co-treated with alpha-pinene co-treated with Ozone] results in increased expression of and results in increased oxidation of GUSB mRNA (PMID 32699268)
- [Air Pollutants results in increased abundance of [Acrolein co-treated with methacrylaldehyde co-treated with alpha-pinene co-treated with Ozone]] which results in increased expression of and results in increased oxidation of GUSB mRNA (PMID 32699268)
- [Acrolein co-treated with methacrylaldehyde co-treated with alpha-pinene co-treated with Ozone] results in increased oxidation of GYS1 mRNA (PMID 32699268)
- [Air Pollutants results in increased abundance of [Acrolein co-treated with methacrylaldehyde co-treated with alpha-pinene co-treated with Ozone]] which results in increased oxidation of GYS1 mRNA (PMID 32699268)
- [Acrolein co-treated with methacrylaldehyde co-treated with alpha-pinene co-treated with Ozone] results in increased expression of H1-3 mRNA (PMID 32699268)
- [Air Pollutants results in increased abundance of [Acrolein co-treated with methacrylaldehyde co-treated with alpha-pinene co-treated with Ozone]] which results in increased expression of H1-3 mRNA (PMID 32699268)
- [Acrolein co-treated with methacrylaldehyde co-treated with alpha-pinene co-treated with Ozone] results in increased expression of H2AC6 mRNA (PMID 32699268)
- [Air Pollutants results in increased abundance of [Acrolein co-treated with methacrylaldehyde co-treated with alpha-pinene co-treated with Ozone]] which results in increased expression of H2AC6 mRNA (PMID 32699268)
- [Acrolein co-treated with methacrylaldehyde co-treated with alpha-pinene co-treated with Ozone] results in increased expression of H2BC11 mRNA (PMID 32699268)
- [Air Pollutants results in increased abundance of [Acrolein co-treated with methacrylaldehyde co-treated with alpha-pinene co-treated with Ozone]] which results in increased expression of H2BC11 mRNA (PMID 32699268)
- [Acrolein co-treated with methacrylaldehyde co-treated with alpha-pinene co-treated with Ozone] results in increased oxidation of H3-3B mRNA (PMID 32699268)
- [Air Pollutants results in increased abundance of [Acrolein co-treated with methacrylaldehyde co-treated with alpha-pinene co-treated with Ozone]] which results in increased oxidation of H3-3B mRNA (PMID 32699268)
- [Acrolein co-treated with methacrylaldehyde co-treated with alpha-pinene co-treated with Ozone] results in increased expression of H3C11 mRNA (PMID 32699268)
- [Air Pollutants results in increased abundance of [Acrolein co-treated with methacrylaldehyde co-treated with alpha-pinene co-treated with Ozone]] which results in increased expression of H3C11 mRNA (PMID 32699268)
- [Acrolein co-treated with methacrylaldehyde co-treated with alpha-pinene co-treated with Ozone] results in increased expression of H3C4 mRNA (PMID 32699268)
- [Air Pollutants results in increased abundance of [Acrolein co-treated with methacrylaldehyde co-treated with alpha-pinene co-treated with Ozone]] which results in increased expression of H3C4 mRNA (PMID 32699268)
- [Acrolein co-treated with methacrylaldehyde co-treated with alpha-pinene co-treated with Ozone] results in increased expression of H4C9 mRNA (PMID 32699268)
- [Air Pollutants results in increased abundance of [Acrolein co-treated with methacrylaldehyde co-treated with alpha-pinene co-treated with Ozone]] which results in increased expression of H4C9 mRNA (PMID 32699268)
- [Acrolein co-treated with methacrylaldehyde co-treated with alpha-pinene co-treated with Ozone] results in increased oxidation of HACD3 mRNA (PMID 32699268)
- [Air Pollutants results in increased abundance of [Acrolein co-treated with methacrylaldehyde co-treated with alpha-pinene co-treated with Ozone]] which results in increased oxidation of HACD3 mRNA (PMID 32699268)
- [Acrolein co-treated with methacrylaldehyde co-treated with alpha-pinene co-treated with Ozone] results in increased oxidation of HACL2 mRNA (PMID 32699268)
- [Air Pollutants results in increased abundance of [Acrolein co-treated with methacrylaldehyde co-treated with alpha-pinene co-treated with Ozone]] which results in increased oxidation of HACL2 mRNA (PMID 32699268)
- [Acrolein co-treated with methacrylaldehyde co-treated with alpha-pinene co-treated with Ozone] results in increased oxidation of HADHA mRNA (PMID 32699268)
- [Air Pollutants results in increased abundance of [Acrolein co-treated with methacrylaldehyde co-treated with alpha-pinene co-treated with Ozone]] which results in increased oxidation of HADHA mRNA (PMID 32699268)
- [Acrolein co-treated with methacrylaldehyde co-treated with alpha-pinene co-treated with Ozone] results in decreased expression of HAPSTR1 mRNA (PMID 32699268)
- [Air Pollutants results in increased abundance of [Acrolein co-treated with methacrylaldehyde co-treated with alpha-pinene co-treated with Ozone]] which results in decreased expression of HAPSTR1 mRNA (PMID 32699268)
- [Acrolein co-treated with methacrylaldehyde co-treated with alpha-pinene co-treated with Ozone] results in decreased expression of HARS1 mRNA (PMID 32699268)
- [Air Pollutants results in increased abundance of [Acrolein co-treated with methacrylaldehyde co-treated with alpha-pinene co-treated with Ozone]] which results in decreased expression of HARS1 mRNA (PMID 32699268)
- [Acrolein co-treated with methacrylaldehyde co-treated with alpha-pinene co-treated with Ozone] results in increased oxidation of HARS2 mRNA (PMID 32699268)
- [Air Pollutants results in increased abundance of [Acrolein co-treated with methacrylaldehyde co-treated with alpha-pinene co-treated with Ozone]] which results in increased oxidation of HARS2 mRNA (PMID 32699268)
- [Acrolein co-treated with methacrylaldehyde co-treated with alpha-pinene co-treated with Ozone] results in increased oxidation of HAUS1 mRNA (PMID 32699268)
- [Air Pollutants results in increased abundance of [Acrolein co-treated with methacrylaldehyde co-treated with alpha-pinene co-treated with Ozone]] which results in increased oxidation of HAUS1 mRNA (PMID 32699268)
- [Acrolein co-treated with methacrylaldehyde co-treated with alpha-pinene co-treated with Ozone] results in decreased expression of HAUS2 mRNA (PMID 32699268)
- [Air Pollutants results in increased abundance of [Acrolein co-treated with methacrylaldehyde co-treated with alpha-pinene co-treated with Ozone]] which results in decreased expression of HAUS2 mRNA (PMID 32699268)
- [Acrolein co-treated with methacrylaldehyde co-treated with alpha-pinene co-treated with Ozone] results in decreased expression of HBEGF mRNA (PMID 32699268)
- [Air Pollutants results in increased abundance of [Acrolein co-treated with methacrylaldehyde co-treated with alpha-pinene co-treated with Ozone]] which results in decreased expression of HBEGF mRNA (PMID 32699268)
- [Acrolein co-treated with methacrylaldehyde co-treated with alpha-pinene co-treated with Ozone] results in increased oxidation of HBS1L mRNA (PMID 32699268)
- [Air Pollutants results in increased abundance of [Acrolein co-treated with methacrylaldehyde co-treated with alpha-pinene co-treated with Ozone]] which results in increased oxidation of HBS1L mRNA (PMID 32699268)
- [Acrolein co-treated with methacrylaldehyde co-treated with alpha-pinene co-treated with Ozone] results in decreased expression of HDAC5 mRNA (PMID 32699268)
- [Air Pollutants results in increased abundance of [Acrolein co-treated with methacrylaldehyde co-treated with alpha-pinene co-treated with Ozone]] which results in decreased expression of HDAC5 mRNA (PMID 32699268)
- [Acrolein co-treated with methacrylaldehyde co-treated with alpha-pinene co-treated with Ozone] results in increased expression of and results in increased oxidation of HDAC6 mRNA (PMID 32699268)
- [Air Pollutants results in increased abundance of [Acrolein co-treated with methacrylaldehyde co-treated with alpha-pinene co-treated with Ozone]] which results in increased expression of and results in increased oxidation of HDAC6 mRNA (PMID 32699268)
- [Acrolein co-treated with methacrylaldehyde co-treated with alpha-pinene co-treated with Ozone] results in increased oxidation of HDAC7 mRNA (PMID 32699268)
- [Air Pollutants results in increased abundance of [Acrolein co-treated with methacrylaldehyde co-treated with alpha-pinene co-treated with Ozone]] which results in increased oxidation of HDAC7 mRNA (PMID 32699268)
- [Acrolein co-treated with methacrylaldehyde co-treated with alpha-pinene co-treated with Ozone] results in increased expression of HDDC2 mRNA (PMID 32699268)
- [Air Pollutants results in increased abundance of [Acrolein co-treated with methacrylaldehyde co-treated with alpha-pinene co-treated with Ozone]] which results in increased expression of HDDC2 mRNA (PMID 32699268)
- [Acrolein co-treated with methacrylaldehyde co-treated with alpha-pinene co-treated with Ozone] results in increased expression of HDDC3 mRNA (PMID 32699268)
- [Air Pollutants results in increased abundance of [Acrolein co-treated with methacrylaldehyde co-treated with alpha-pinene co-treated with Ozone]] which results in increased expression of HDDC3 mRNA (PMID 32699268)
- [Acrolein co-treated with methacrylaldehyde co-treated with alpha-pinene co-treated with Ozone] results in increased oxidation of HEATR5A mRNA (PMID 32699268)
- [Air Pollutants results in increased abundance of [Acrolein co-treated with methacrylaldehyde co-treated with alpha-pinene co-treated with Ozone]] which results in increased oxidation of HEATR5A mRNA (PMID 32699268)
- [Acrolein co-treated with methacrylaldehyde co-treated with alpha-pinene co-treated with Ozone] results in increased oxidation of HECTD2 mRNA (PMID 32699268)
- [Air Pollutants results in increased abundance of [Acrolein co-treated with methacrylaldehyde co-treated with alpha-pinene co-treated with Ozone]] which results in increased oxidation of HECTD2 mRNA (PMID 32699268)
- [Acrolein co-treated with methacrylaldehyde co-treated with alpha-pinene co-treated with Ozone] results in increased oxidation of HELLS mRNA (PMID 32699268)
- [Air Pollutants results in increased abundance of [Acrolein co-treated with methacrylaldehyde co-treated with alpha-pinene co-treated with Ozone]] which results in increased oxidation of HELLS mRNA (PMID 32699268)
- [Acrolein co-treated with methacrylaldehyde co-treated with alpha-pinene co-treated with Ozone] results in decreased expression of HELZ mRNA (PMID 32699268)
- [Air Pollutants results in increased abundance of [Acrolein co-treated with methacrylaldehyde co-treated with alpha-pinene co-treated with Ozone]] which results in decreased expression of HELZ mRNA (PMID 32699268)
- [Acrolein co-treated with methacrylaldehyde co-treated with alpha-pinene co-treated with Ozone] results in decreased expression of HERC2 mRNA (PMID 32699268)
- [Air Pollutants results in increased abundance of [Acrolein co-treated with methacrylaldehyde co-treated with alpha-pinene co-treated with Ozone]] which results in decreased expression of HERC2 mRNA (PMID 32699268)
- [Acrolein co-treated with methacrylaldehyde co-treated with alpha-pinene co-treated with Ozone] results in decreased expression of HEXB mRNA (PMID 32699268)
